Pathway: L-serine biosynthesis
Organism: Mycobacterium sp. (strain JLS)

Class: Amino-acid biosynthesis

Sub-pathway: L-serine from 3-phospho-D-glycerate
Step 2 of 3: Putative phosphoserine aminotransferase, gene serC (Mjls_4847), UniProt A3Q635, EC 2.6.1.52
  O-phospho-L-serine + 2-oxoglutarate = 3-phosphooxypyruvate + L-glutamate [RHEA:14329]
  4-(phosphooxy)-L-threonine + 2-oxoglutarate = (R)-3-hydroxy-2-oxo-4-phosphooxybutanoate + L-glutamate [RHEA:16573]
  Cofactors: pyridoxal 5'-phosphate
  Location: Cytoplasm
  Function: Catalyzes the reversible conversion of 3-phosphohydroxypyruvate to phosphoserine and of 3-hydroxy-2-oxo-4-phosphonooxybutanoate to phosphohydroxythreonine.
  Evidence for the pathway: by sequence model
